Pathway figure: NS1 protein of influenza A virus suppresses interferon-regulated activation of antigen-presentation and immune-proteasome pathways
Paper: The NS1 protein of influenza A virus suppresses interferon-regulated activation of antigen-presentation and immune-proteasome pathways. Jennifer R. Tisoncik, et al. J Gen Virol. 2011 Sep;92(Pt 9):2093-2104. PMC3353386, Fig. 5
Possible Homo sapiens genes, matched automatically to the figure's text: HLA-E, TAP2, HLA-A, PSMB10, CTSS, IFIT3, IRF1, NFE2, CDA

Caption: Antigen-presentation and apoptosis pathways are highly upregulated by Tx/91 NS1 : 1–126. (a) Functional analysis of differentially expressed genes from IFN treatment and virus infection conditions. The Venn diagram shows induced genes changing ≥1.5-fold for Tx/91 NS1 : 1–126 relative to Tx/91 intersected with genes changing ≥1.5-fold for IFN-treated A549 cells relative to mock. (b) The 210 genes commonly differentially regulated were analysed in ipa and direct functional relationships between pathway nodes were examined. Nodes shaded yellow represent antigen-presentation genes, those shaded blue represent apoptosis- and complement-pathway genes, and nodes shaded green represent innate immune signalling genes.
